Pathway figure: Amantadine and its therapeutic role in spinal cord injury
Paper: PMC11726942
Possible Homo sapiens genes, matched automatically to the figure's text: CFH, CSF1R, CX3CR1, LY86, HEXB, IL1B, CD81, SPP1
